# Shikimate kinase (gene AROK, UniProt Q6G1H5, HMDBP12913); also called SK

Organism: Bartonella quintana str. Toulouse
EC: 2.7.1.71
Specific function: Catalyzes the specific phosphorylation of the 3-hydroxyl group of shikimic acid using ATP as a cosubstrate.
Domains: SKI (PF01202)

## Pathways
Biosynthesis of amino acids (map01230); Biosynthesis of secondary metabolites (map01110); chorismate biosynthesis; Phenylalanine, tyrosine and tryptophan biosynthesis (map00400)

## Associated metabolites
D-Erythrose

## Gene Ontology
Biological process: cellular amino acid biosynthetic process; aromatic amino acid family biosynthetic process; chorismate biosynthetic process
Cellular component: cytoplasm
Molecular function: magnesium ion binding; ATP binding; shikimate kinase activity

## References
PMID 15210978